Protein interaction network of highly connected proteins associated with the cardiorenal syndrome
Integrative Bioinformatics Analysis of Proteins Associated with the Cardiorenal Syndrome. Irmgard Mühlberger, et al. Int J Nephrol. 2011;2011:809378. PMC3003974, Figure 3

Protein interaction network of highly connected proteins associated with the cardiorenal syndrome. Nodes represent genes (gene symbols); edges indicate functional associations. Highlighted nodes represent proteins that are specific for either the VEGF signaling, the leukocyte transendothelial migration, or the endothelin signaling pathway.

Candidate Homo sapiens genes, from OCR of the figure and alias matching: CYBA, NOX1, NCF4, NCF2, PPARG, RELA, FOS, MAPK14, PRKCE, PIK3CB, EGFR, EDNRB, CEBPB, AGT, PIK3CG, SRC, EDNRA, PIK3CD, ACE2, EGF, ATR, INS, IL6ST, EPHB2
